Reaction: L-threonine (MNXM142) + 2 L-phenylalanine (MNXM741664) = Phenylalanyl-Phenylalaninyl-Threonine (MNXM744840) + 2 H2O (WATER)
Mass and charge balanced.
Compounds:
- L-threonine (MNXM142; chebi:57926), C4H9NO3, charge 0, SMILES C[C@@H](O)[C@H]([NH3+])C(=O)[O-]
- L-phenylalanine (MNXM741664; chebi:58095), C9H11NO2, charge 0, SMILES [NH3+][C@@H](CC1=CC=CC=C1)C(=O)[O-]
- Phenylalanyl-Phenylalaninyl-Threonine (MNXM744840; biggM:phephethr), C22H27N3O5, charge 0, SMILES C[C@@H](O)[C@@H](NC(=O)[C@H](CC1=CC=CC=C1)NC(=O)[C@H](N)CC1=CC=CC=C1)C(=O)O
- H2O (WATER; mnx:WATER), H2O, charge 0, SMILES [H]O[H]

The same reaction in each source database:
- BiGG: 2 L-Phenylalanine + L-Threonine = 2 H2O H2O + Phenylalanyl-Phenylalaninyl-Threonine
- VMH: 2 Water + Phenylalanyl-Phenylalaninyl-Threonine => L-threonine + 2 L-phenylalanine

Names: Metabolism (Formation/Degradation) of PhePheThr

Source identifiers: BiGG PHEPHETHRr, VMH PHEPHETHRr
MetaNetX MNXR160660
